mRNA decay activator protein ZFP36 (gene ZFP36, UniProt P26651, HMDBP13857); also called G0/G1 switch regulatory protein 24, Growth factor-inducible nuclear protein NUP475, Tristetraprolin, Zinc finger protein 36, Zfp-36

Organism: Homo sapiens
Specific function: Zinc-finger RNA-binding protein that destabilizes several cytoplasmic AU-rich element (ARE)-containing mRNA transcripts by promoting their poly(A) tail removal or deadenylation, and hence provide a mechanism for attenuating protein synthesis (PubMed:9703499, PubMed:10330172, PubMed:10751406, PubMed:11279239, PubMed:12115244, PubMed:12748283, PubMed:15187101, PubMed:15634918, PubMed:17030620, PubMed:16702957, PubMed:20702587, PubMed:20221403, PubMed:21775632, PubMed:27193233, PubMed:23644599, PubMed:25815583, PubMed:31439631). Acts as an 3'-untranslated region (UTR) ARE mRNA-binding adapter protein to communicate signaling events to the mRNA decay machinery (PubMed:15687258, PubMed:23644599). Recruits deadenylase CNOT7 (and probably the CCR4-NOT complex) via association with CNOT1, and hence promotes ARE-mediated mRNA deadenylation (PubMed:23644599). Functions also by recruiting components of the cytoplasmic RNA decay machinery to the bound ARE-containing mRNAs (PubMed:11719186, PubMed:12748283, PubMed:15687258, PubMed:16364915). Self regulates by destabilizing its own mRNA (PubMed:15187101). Binds to 3'-UTR ARE of numerous mRNAs and of its own mRNA (PubMed:10330172, PubMed:10751406, PubMed:12115244, PubMed:15187101, PubMed:15634918, PubMed:17030620, PubMed:16702957, PubMed:19188452, PubMed:20702587, PubMed:20221403, PubMed:21775632, PubMed:25815583). Plays a role in anti-inflammatory responses; suppresses tumor necrosis factor (TNF)-alpha production by stimulating ARE-mediated TNF-alpha mRNA decay and several other inflammatory ARE-containing mRNAs in interferon (IFN)- and/or lipopolysaccharide (LPS)-induced macrophages (By similarity). Plays also a role in the regulation of dendritic cell maturation at the post-transcriptional level, and hence operates as part of a negative feedback loop to limit the inflammatory response (PubMed:18367721). Promotes ARE-mediated mRNA decay of hypoxia-inducible factor HIF1A mRNA during the response of endothelial cells to hypoxia (PubMed:21775632). Positively regulates early adipogenesis of preadipocytes by promoting ARE-mediated mRNA decay of immediate early genes (IEGs) (By similarity). Negatively regulates hematopoietic/erythroid cell differentiation by promoting ARE-mediated mRNA decay of the transcription factor STAT5B mRNA (PubMed:20702587). Plays a role in maintaining skeletal muscle satellite cell quiescence by promoting ARE-mediated mRNA decay of the myogenic determination factor MYOD1 mRNA (By similarity). Associates also with and regulates the expression of non-ARE-containing target mRNAs at the post-transcriptional level, such as MHC class I mRNAs (PubMed:18367721). Participates in association with argonaute RISC catalytic components in the ARE-mediated mRNA decay mechanism; assists microRNA (miRNA) targeting ARE-containing mRNAs (PubMed:15766526). May also play a role in the regulation of cytoplasmic mRNA decapping; enhances decapping of ARE-containing RNAs, in vitro (PubMed:16364915). Involved in the delivery of target ARE-mRNAs to processing bodies (PBs) (PubMed:17369404). In addition to its cytosolic mRNA-decay function, affects nuclear pre-mRNA processing (By similarity). Negatively regulates nuclear poly(A)-binding protein PABPN1-stimulated polyadenylation activity on ARE-containing pre-mRNA during LPS-stimulated macrophages (By similarity). Also involved in the regulation of stress granule (SG) and P-body (PB) formation and fusion (By similarity). Plays a role in the regulation of keratinocyte proliferation, differentiation and apoptosis (PubMed:27182009). Plays a role as a tumor suppressor by inhibiting cell proliferation in breast cancer cells (PubMed:26926077).(Microbial infection) Negatively regulates HTLV-1 TAX-dependent transactivation of viral long terminal repeat (LTR) promoter.
Domains: zf-CCCH (PF00642)

Pathways
Human T-cell leukemia virus 1 infection (map05166); Kaposi sarcoma-associated herpesvirus infection (map05167)

Associated metabolites
Lipopolysaccharide

Gene Ontology
Biological process: response to starvation; viral reproduction; response to wounding; cellular response to lipopolysaccharide; negative regulation of transcription from RNA polymerase II promoter; cellular response to granulocyte macrophage colony-stimulating factor stimulus; cellular response to tumor necrosis factor; mRNA catabolic process; positive regulation of fat cell differentiation; cellular response to fibroblast growth factor stimulus; mRNA transport; cellular response to glucocorticoid stimulus; nuclear-transcribed mRNA poly(A) tail shortening; cellular response to epidermal growth factor stimulus; MAPK cascade; negative regulation of interleukin-2 production; 3'-UTR-mediated mRNA destabilization; nuclear-transcribed mRNA catabolic process, deadenylation-dependent decay; positive regulation of nuclear-transcribed mRNA catabolic process, deadenylation-dependent decay; regulation of mRNA stability; 3'-UTR-mediated mRNA stabilization; regulation of keratinocyte differentiation; negative regulation of erythrocyte differentiation; regulation of tumor necrosis factor production; miRNA mediated inhibition of translation; negative regulation of polynucleotide adenylyltransferase activity; negative regulation of viral transcription; nuclear-transcribed mRNA catabolic process, deadenylation-independent decay; p38MAPK cascade; positive regulation of deadenylation-independent decapping of nuclear-transcribed mRNA; positive regulation of gene silencing by miRNA; positive regulation of intracellular mRNA localization; positive regulation of nuclear-transcribed mRNA poly(A) tail shortening; regulation of keratinocyte apoptotic process; regulation of keratinocyte proliferation
Cellular component: cytosol; cytoplasm; nucleus; cytoplasmic mRNA processing body; cytoplasmic stress granule; ribonucleoprotein complex
Molecular function: metal ion binding; RNA binding; protein kinase binding; DNA binding; enzyme binding; mRNA binding; heat shock protein binding; protein-containing complex binding; mRNA 3'-UTR AU-rich region binding; 14-3-3 protein binding; C-C chemokine binding; RNA polymerase binding

References
PMID 14702039, PMID 15489334, PMID 18669648, PMID 19369195, PMID 16364915, PMID 23186163, PMID 24275569, PMID 21406692, PMID 2062660, PMID 9703499, PMID 10330172, PMID 10751406, PMID 11719186, PMID 11279239, PMID 12115244, PMID 14679154, PMID 12748283, PMID 14766228, PMID 15187101, PMID 15766526, PMID 15687258, PMID 15634918, PMID 16262601, PMID 16508015, PMID 17030620, PMID 17369404, PMID 18367721, PMID 19188452, PMID 20166898, PMID 20702587, PMID 20221403, PMID 21775632, PMID 21078877, PMID 21964062, PMID 25106868, PMID 25815583, PMID 27193233, PMID 27182009, PMID 26926077, PMID 31439631, PMID 23644599